A mathematical model


Rules and equations
- d(Ca_serca)/dt = J_cyt_serca - J_serca_sr
- EC_50_fwd = (Kmf_PLBKO + Kmf_PLB * PSR) * (1 + 0.27 * CaMKII_reg)
- EC_50_rev = Kmr_PLBKO - Kmr_PLB * PSR
- br_cyt_serca = 1000 * br_serca_sr
- k_cyt_serca = br_cyt_serca * (1 + 0.7 * CaMKII_reg)
- k_serca_cyt = EC_50_fwd^2 * br_cyt_serca
- k_serca_sr = br_serca_sr * (1 + 0.7 * CaMKII_reg)
- k_sr_serca = br_serca_sr / EC_50_rev^2
- J_cyt_serca = k_cyt_serca * Ca_cyt^2 * (SERCA_TOT - Ca_serca) - k_serca_cyt * Ca_serca
- J_serca_sr = k_serca_sr * Ca_serca - k_sr_serca * Ca_NSR^2 * (SERCA_TOT - Ca_serca)

Parameters
Ca_cyt = 0.25; Ca_NSR = 760; CaMKII_reg = 0; SERCA_TOT = 47; PSR = 1; Kmf_PLBKO = 0.15; Kmf_PLB = 0.15; Kmr_PLBKO = 2500; Kmr_PLB = 1110; br_serca_sr = 0.00625; Ca_serca = 12

This is Koivumaki2009_SERCAATPase_Standalone (BioModels MODEL1006230023).

Publication: PMID 19414452

This a model from the article:
Modelling sarcoplasmic reticulum calcium ATPase and its regulation in cardiac myocytes.
Koivumaki JT, Takalo J, Korhonen T, Tavi P, Weckstrom M. Philos Transact A Math Phys Eng Sci 2009 Jun 13;367(1896):2181-202 19414452 ,
Abstract:
When developing large-scale mathematical models of physiology, some reduction in complexity is necessarily required to maintain computational efficiency. A prime example of such an intricate cell is the cardiac myocyte. For the predictive power of the cardiomyocyte models, it is vital to accurately describe the calcium transport mechanisms, since they essentially link the electrical activation to contractility. The removal of calcium from the cytoplasm takes place mainly by the Na(+)/Ca(2+) exchanger, and the sarcoplasmic reticulum Ca(2+) ATPase (SERCA). In the present study, we review the properties of SERCA, its frequency-dependent and beta-adrenergic regulation, and the approaches of mathematical modelling that have been used to investigate its function. Furthermore, we present novel theoretical considerations that might prove useful for the elucidation of the role of SERCA in cardiac function, achieving a reduction in model complexity, but at the same time retaining the central aspects of its function. Our results indicate that to faithfully predict the physiological properties of SERCA, we should take into account the calcium-buffering effect and reversible function of the pump. This 'uncomplicated' modelling approach could be useful to other similar transport mechanisms as well.
This model was taken from the CellML repository and automatically converted to SBML.
The original model was: Koivumaki JT, Takalo J, Korhonen T, Tavi P, Weckstrom M. (2009) - version=1.0
The original CellML model was created by:
Geoffrey Nunns
The University of Auckland